Pathway: L-valine biosynthesis
Organism: Synechococcus sp. (strain JA-2-3B'a(2-13)) (Cyanobacteria bacterium Yellowstone B-Prime)

Class: Amino-acid biosynthesis

Sub-pathway: L-valine from pyruvate
Step 2 of 4: Ketol-acid reductoisomerase (NADP(+)), gene ilvC (CYB_1789), UniProt Q2JKN5, EC 1.1.1.86
  (2R)-2,3-dihydroxy-3-methylbutanoate + NADP(+) = (2S)-2-acetolactate + NADPH + H(+) [RHEA:22068]
  (2R,3R)-2,3-dihydroxy-3-methylpentanoate + NADP(+) = (S)-2-ethyl-2-hydroxy-3-oxobutanoate + NADPH + H(+) [RHEA:13493]
  Cofactors: Mg(2+)
  Function: Involved in the biosynthesis of branched-chain amino acids (BCAA). Catalyzes an alkyl-migration followed by a ketol-acid reduction of (S)-2-acetolactate (S2AL) to yield (R)-2,3-dihydroxy-isovalerate. In the isomerase reaction, S2AL is rearranged via a Mg-dependent methyl migration to produce 3-hydroxy-3-methyl-2-ketobutyrate (HMKB). In the reductase reaction, this 2-ketoacid undergoes a metal-dependent reduction by NADPH to yield (R)-2,3-dihydroxy-isovalerate.
  Evidence for the pathway: by sequence model
Step 3 of 4: Dihydroxy-acid dehydratase, gene ilvD (CYB_1987), UniProt Q2JK60, EC 4.2.1.9
  (2R)-2,3-dihydroxy-3-methylbutanoate => 3-methyl-2-oxobutanoate + H2O [RHEA:24809]
  (2R,3R)-2,3-dihydroxy-3-methylpentanoate => (S)-3-methyl-2-oxopentanoate + H2O [RHEA:27694]
  Cofactors: [2Fe-2S] cluster, Mg(2+)
  Function: Functions in the biosynthesis of branched-chain amino acids. Catalyzes the dehydration of (2R,3R)-2,3-dihydroxy-3-methylpentanoate (2,3-dihydroxy-3-methylvalerate) into 2-oxo-3-methylpentanoate (2-oxo-3-methylvalerate) and of (2R)-2,3-dihydroxy-3-methylbutanoate (2,3-dihydroxyisovalerate) into 2-oxo-3-methylbutanoate (2-oxoisovalerate), the penultimate precursor to L-isoleucine and L-valine, respectively.
  Evidence for the pathway: by sequence model
